Pectin degradation

Functional roles, each with the reactions it catalyses.

2-dehydro-3-deoxygluconate kinase (EC 2.7.1.45)
  ATP + 2-keto-3-deoxygluconate <=> ADP + H+ + 2-Keto-3-deoxy-6-phosphogluconate (rxn01123)

Class: Experimental Subsystems